Pathway: protein glycosylation
Organism: Zea mays (Maize)

Class: Protein modification

Member: Dolichyl-diphosphooligosaccharide--protein glycosyltransferase subunit DAD1, gene DAD1, UniProt O81214
  Location: Endoplasmic reticulum membrane; Multi-pass membrane protein
  Function: Subunit of the oligosaccharyl transferase (OST) complex that catalyzes the initial transfer of a defined glycan (Glc(3)Man(9)GlcNAc(2) in eukaryotes) from the lipid carrier dolichol-pyrophosphate to an asparagine residue within an Asn-Xaa-Ser/Thr consensus motif in nascent polypeptide chains, the first step in protein N-glycosylation. N-glycosylation occurs cotranslationally and the complex associates with the Sec61 complex at the channel-forming translocon complex that mediates protein translocation across the endoplasmic reticulum (ER). All subunits are required for a maximal enzyme activity.
